Kinetic measurements of one enzymatic reaction
Arabidopsis thaliana: Sulfotransferases (EC 2.8.2).
  forward direction; rate law Michaelis-Menten; recombinant; pH 7.5, 25 °C; Vmax 5.9e-09 katal g^-1, Vmax/Km(Pregnenolone) 0.0005 katal M^-1 g^-1, Km(Pregnenolone) 1.3e-05 M, concentration(3'-Phosphoadenylyl sulfate) 5e-06 M, concentration(Pregnenolone) 2.6e-06 to 9.1e-05 M, concentration(unknown compound) 0.1 mg/ml
Mus musculus: alcohol sulfotransferase (EC 2.8.2.2), Sult2b1 (O35400). Source: Conservation of the hydroxysteroid sulfotransferase SULT2B1 gene structure in the mouse: pre- and postnatal expression, kinetic analysis of isoforms, and comparison with prototypical SULT2A1 (PMID 12639899).
  forward direction; recombinant; pH 7.5, 37 °C; Km(Pregnenolone) 1.77e-05 M, concentration(unknown compound) 0.02 mg/ml, concentration(Pregnenolone) 0 to 2e-05 M, concentration(3'-Phosphoadenylyl sulfate) 0.0001 M
  forward direction; recombinant; pH 7.5, 37 °C; concentration(3'-Phosphoadenylyl sulfate) 0.0001 M, concentration(unknown compound) 0.005 mg/ml, concentration(Pregnenolone) 0 to 2e-05 M, Km(Pregnenolone) 1.64e-05 M, kcat/Km(Pregnenolone) 2400 M^-1 s^-1
Mus musculus: alcohol sulfotransferase (EC 2.8.2.2), Sult2a1 (P52843). Source: Conservation of the hydroxysteroid sulfotransferase SULT2B1 gene structure in the mouse: pre- and postnatal expression, kinetic analysis of isoforms, and comparison with prototypical SULT2A1 (PMID 12639899).
  forward direction; tissue adrenal gland; concentration(Enzyme) 0.05 mg/ml, concentration(3''-Phosphoadenylyl sulfate) 0.0001 M, concentration(Pregnenolone) 0 to 2e-05 M, kcat/Km(Pregnenolone) 2200 M^-1 s^-1
Rattus norvegicus: alcohol sulfotransferase (EC 2.8.2.2), Sult2b1 (Q29YR5). Source: Cloning, characterization and tissue expression of rat SULT2B1a and SULT2B1b steroid/sterol sulfotransferase isoforms: divergence of the rat SULT2B1 gene structure from orthologous human and mouse genes (PMID 16368200).
  forward direction; tissue brain; rate law Michaelis-Menten; recombinant; pH 7.5, 37 °C; concentration(unknown compound) 0.1 mg/ml, concentration(3'-Phosphoadenylyl sulfate) 0.0001 M, Km(Pregnenolone) 8.9e-06 M

Reaction: 3'-Phosphoadenylyl sulfate + Pregnenolone <-> Adenosine 3',5'-bisphosphate + Pregnenolone sulfate (SABIO-RK)